Edrophonium
Sus scrofa, Comparative Toxicogenomics Database, MeSH D004491

Effects on cell and tissue processes:
- Edrophonium affects cholinesterase activity, in Plasma (PMID 32795450)
